Reaction: H(+) (MNXM1) [side 1] + 1-octadecanoyl-2-(9Z,12Z-octadecadienoyl)-sn-glycero-3-phosphoserine (MNXM32536) [side 2] + ADP (MNXM40333) [side 1] + phosphate (MNXM9) [side 1] = 1-octadecanoyl-2-(9Z,12Z-octadecadienoyl)-sn-glycero-3-phosphoserine (MNXM32536) [side 1] + ATP (MNXM3) [side 1] + H2O (WATER) [side 1]
Mass and charge balanced. Transport between compartments.
Compounds:
- H(+) (MNXM1; mnx:PROTON), H, charge 1, SMILES [H+]
- 1-octadecanoyl-2-(9Z,12Z-octadecadienoyl)-sn-glycero-3-phosphoserine (MNXM32536; chebi:84466), C42H77NO10P, charge -1, SMILES CCCCC/C=C\C/C=C\CCCCCCCC(=O)O[C@H](COC(=O)CCCCCCCCCCCCCCCCC)COP(=O)([O-])OC[C@H]([NH3+])C(=O)[O-]
- ADP (MNXM40333; chebi:456216), C10H12N5O10P2, charge -3, SMILES NC1=NC=NC2=C1N=CN2[C@@H]1O[C@H](COP(=O)([O-])OP(=O)([O-])[O-])[C@@H](O)[C@H]1O
- phosphate (MNXM9; chebi:43474), HO4P, charge -2, SMILES [H]OP(=O)([O-])[O-]
- ATP (MNXM3; chebi:30616), C10H12N5O13P3, charge -4, SMILES NC1=NC=NC2=C1N=CN2[C@@H]1O[C@H](COP(=O)([O-])OP(=O)([O-])OP(=O)([O-])[O-])[C@@H](O)[C@H]1O
- H2O (WATER; mnx:WATER), H2O, charge 0, SMILES [H]O[H]

The same reaction in each source database:
- ModelSEED: H2O [inside] + ATP [inside] + 1-18:0-2-18:2-phosphatidylserine [inside] = ADP [inside] + Phosphate [inside] + H+ [inside] + 1-18:0-2-18:2-phosphatidylserine [outside]

Names: Mg2+-ATPase; 3.6.3.1-RXN.ce.metaexp.CPD-8337_CPD-8337; ATP phosphohydrolase (phospholipid-flipping); aminophospholipid-transporting ATPase; flippase; phospholipid-translocating ATPase
EC numbers: 3.6.3.1 (Transferred entry: 7.6.2.1)
Source identifiers: ModelSEED rxn18274
MetaNetX MNXR174601
